MNXR188473: Mycolic Acid Methyl Hydroxyl Addition

Reaction: S-adenosyl-L-homocysteine (MNXM1102167) + Methyl hydroxy methoxy meroacid ACP (MNXM7527) = S-adenosyl-L-methionine (MNXM1363767) + Methoxy meroacid ACP (MNXM5821) + H2O (WATER)
Not balanced or not checked.
Compounds:
- S-adenosyl-L-homocysteine (MNXM1102167; chebi:57856), C14H20N6O5S, charge 0, SMILES NC1=NC=NC2=C1N=CN2[C@@H]1O[C@H](CSCC[C@H]([NH3+])C(=O)[O-])[C@@H](O)[C@H]1O
- Methyl hydroxy methoxy meroacid ACP (MNXM7527; biggM:mmmeroacidACP)
- S-adenosyl-L-methionine (MNXM1363767; chebi:59789), C15H23N6O5S, charge 1, SMILES C[S+](CC[C@H]([NH3+])C(=O)[O-])C[C@H]1O[C@@H](N2C=NC3=C2N=CN=C3N)[C@H](O)[C@@H]1O
- Methoxy meroacid ACP (MNXM5821; biggM:mmeroacidACP)
- H2O (WATER; mnx:WATER), H2O, charge 0, SMILES [H]O[H]

The same reaction in each source database:
- BiGG MYC1M1: S-Adenosyl-L-homocysteine + H+ + Methyl hydroxy methoxy meroacid ACP = S-Adenosyl-L-methionine + H2O H2O + Methoxy meroacid ACP
- ModelSEED rxn10649 (Mycolic Acid Methyl Hydroxyl Addition; MYC1M1): H2O + S-Adenosyl-L-methionine + methoxy meroacid ACP = S-Adenosyl-homocysteine + H+ + methyl hydroxy methoxy meroacid ACP
